ZNF317: innate immunity interactions
Curated in InnateDB. Organism: Homo sapiens.

ZNF317 interacts with HECTD3 (physical association). anti tag coimmunoprecipitation, epithelial cell, embryonic kidney cell line, PMID 26186194
ZNF317 interacts with MRPS18A (physical association). anti tag coimmunoprecipitation, epithelial cell, embryonic kidney cell line, PMID 26186194
ZNF317 interacts with RPL13 (physical association). anti tag coimmunoprecipitation, epithelial cell, embryonic kidney cell line, PMID 26186194
ZNF317 interacts with RPL26 (physical association). anti tag coimmunoprecipitation, epithelial cell, embryonic kidney cell line, PMID 26186194
ZNF317 interacts with RPL26L1 (physical association). anti tag coimmunoprecipitation, epithelial cell, embryonic kidney cell line, PMID 26186194
ZNF317 interacts with RPS3A (physical association). anti tag coimmunoprecipitation, epithelial cell, embryonic kidney cell line, PMID 26186194
ZNF317 interacts with TUBA8 (physical association). anti tag coimmunoprecipitation, epithelial cell, embryonic kidney cell line, PMID 26186194